3-tert-butyl-4-hydroxyanisole
Mus musculus, Comparative Toxicogenomics Database, MeSH C051362

3-tert-butyl-4-hydroxyanisole results in increased expression of mRNA:
- Mt1 (PMID 14998373)
